# Sororin-cohesin complex

Organism: Homo sapiens
Source: CORUM
Purification: affinity chromatography technology; anti tag coimmunoprecipitation
Reference: PMID 15837422

Sororin interacts with the cohesin complex. It regulates the ability of the cohesin complex to mediate sister chromatid cohesion.

Subunits (6):
- PDS5B (PDS5 cohesin associated factor B): Sister chromatid cohesion protein PDS5 homolog B
- RAD21 (RAD21 cohesin complex component): Double-strand-break repair protein rad21 homolog
- SMC1A (structural maintenance of chromosomes 1A): Structural maintenance of chromosomes protein 1A
- PDS5A (PDS5 cohesin associated factor A): Sister chromatid cohesion protein PDS5 homolog A
- SMC3 (structural maintenance of chromosomes 3): Structural maintenance of chromosomes protein 3
- CDCA5 (cell division cycle associated 5): Sororin

Functions: mitotic cell cycle; nucleus; chromosome segregation
